Pneumococcal 20-valent conjugate vaccine
KEGG drug D12207
Also called: Prevnar 20 (TN); Apexxnar (TN)

Efficacy:
  Active immunization (pneumococcal)

Diseases:
  Prevention of pneumonia and invasive disease caused by Streptococcus pneumoniae serotypes 1, 3, 4, 5, 6A, 6B, 7F, 8, 9V, 10A, 11A, 12F, 14, 15B, 18C, 19A, 19F, 22F, 23F, and 33F

Classification:
  Anatomical Therapeutic Chemical (ATC) classification > J ANTIINFECTIVES FOR SYSTEMIC USE > J07 VACCINES > J07A BACTERIAL VACCINES > J07AL Pneumococcal vaccines > J07AL02 Pneumococcus, purified polysaccharides antigen conjugated
  USP drug classification > Immunological Agents > Vaccines > Pneumococcal > Pneumococcal Conjugate Vaccine 20-valent (PCV20), Polysaccharide CRM197 Conjugate, Adjuvant, PF
  Therapeutic category of drugs in Japan > 6  Agents against pathologic organisms and parasites > 63  Biological preparations > 631  Vaccines > 6311  Bacterial vaccines
  New drug approvals in the USA [br08319.html] > New molecular entities and new therapeutic biological products
  New drug approvals in Europe [br08329.html] > European public assessment reports (EPAR) authorised medicine
  New drug approvals in Japan [br08318.html] > Drugs with new active ingredients
  New drug approvals in the USA, Europe and Japan [br08328.html] > Approval dates by FDA, EMA and PMDA

Comment:
  Streptococcus pneumoniae serotypes 1, 3, 4, 5, 6A, 6B, 7F, 8, 9V, 10A, 11A, 12F, 14, 15B, 18C, 19A, 19F, 22F, 23F, and 33F
  Therapeutic category: 6311
  ATC code: J07AL02
  Product: D12207<JP/US>

Cross-references:
  PubChem: 497620620
